Pathway figure: Complex and context dependent functions of the Slit/Robo signaling in angiogenesis
Paper: The role of Slit-Robo signaling in the regulation of tissue barriers. Ming-Fang Wu, et al. Tissue Barriers. 2017;5(2):e1331155. PMC5501134, F5
Possible Homo sapiens genes, matched automatically to the figure's text: SLIT2, ROBO1, ROBO4, RHO, ARF6, RAC1, SRC

Caption: Complex and context dependent functions of the Slit/Robo signaling in angiogenesis. (A) Slit2/Robo1 signaling promotes angiogenesis by activating Robo1-EGFR2-ERK1/2 signaling or by yet to be determined intracellular events. (B) Slit2/Robo4 signaling blocks VEGF-induced angiogenesis by inhibiting the Ras/Raf/Mek/Erk pathway. (C) Slit2 binds to the Robo1/Robo4 heterodimer to promote HUVEC motility by recruiting WASP and Arp2/3 for actin polymerization. (D) Assembly of the Robo1/Robo4 heterodimer reduces Slit2/Robo1 signaling-mediated pro-angiogenesis activity. (E) Slit3/Robo4 signaling activates Rho GTPases and promotes HUVEC motility and angiogenesis. (F) Slit2/Robo4 signaling activates GIT/GAP and inhibits VEGF-induced permeability of blood vessels and angiogenesis by inactivating Arf6 GTPase. (G) Slit2N/Robo4 signaling inhibits endothelial permeability caused by cytokine production in sepsis and influenza by increasing VE-cadherin recruitment to the plasma membrane. (H) The Slit2N/Robo4 signaling attenuates increased permeability of lung lymphatic vessels caused by HIV-1-derived gp120 glycoprotein. (I) Robo4 stabilizes blood vessel through Slit2-independent pathway. Intercellular interaction of Robo4 and UNC5 inhibits VEGF-induced vessel permeability.
